Drap1 (MGI:MGI:1913806)
GO-CAM causal activity model. Organism: Mus musculus.

Annotated activities:
- Drap1 acts causally upstream of or within negative regulation of transcription by RNA polymerase II [PMID 12471260]
- Drap1 has protein binding; input Foxh1 [PMID 12471260]
- Drap1 has transcription corepressor activity [PMID 12471260]
- Drap1 has transcription factor binding [PMID 12471260]
Other statements:
- Drap1 (located in nucleus) [PMID 12471260]